Kinetic measurements of one enzymatic reaction
Arabidopsis thaliana: fatty acid amide hydrolase (EC 3.5.1.99).
  forward direction; rate law Michaelis-Menten; recombinant; pH 9, 30 °C; Vmax 3.361e-06 mol s^-1 g^-1, concentration(Palmitoylethanolamide) 0 to 0.0005 M, kcat/Km(Palmitoylethanolamide) 4300 M^-1 s^-1, Km(Palmitoylethanolamide) 5.08e-05 M, concentration(unknown compound) 0.00125 mg/ml, kcat 0.22 s^-1

Reaction: H2O + Palmitoylethanolamide <-> Ethanolamine + Palmitate (SABIO-RK)
MetaNetX Reaction: MNXR168605
Rhea Reaction: 45067
MetaCyc Reaction: RXN-20507